MIBiG BGC0003083: sphingopyxin I, II

Organism: Sphingopyxis alaskensis BR2256 (NCBI taxon 317655)
Biosynthetic class: ribosomal, RiPP (RiPP type Lasso peptide)
Locus: NC_008048.1, positions 2671570-2674140. Evidence linking the locus to the compound: Heterologous expression [doi:10.1002/bip.22326]
Locus: NC_008048.1, positions 2743780-2746390. Evidence linking the locus to the compound: Heterologous expression [doi:10.1002/bip.22326]
Annotation: completeness complete, quality low, entry pending.

Compounds
- sphingopyxin I: class Macrocyclic; structure evidence: MS/MS [doi:10.1002/bip.22326]
- II: class Macrocyclic; structure evidence: MS/MS [doi:10.1002/bip.22326]

Genes, in cluster order
- SALA_RS12905 (WP_192807421.1; 560 aa, - strand): asparagine synthetase B family protein. predicted role: biosynthetic; domains Asn_synthase
- SALA_RS16495 (WP_153802700.1; 230 aa, - strand): lasso peptide biosynthesis B2 protein. predicted role: biosynthetic; domains Lasso_Fused_RRE, PF13471
- SALA_RS17175 (WP_137865550.1; 44 aa, - strand): benenodin family lasso peptide

References: doi:10.1002/bip.22326